Relations of Homo sapiens PHGR1 in Comparative Toxicogenomics Database, through Pathway Commons

PHGR1 is affected by all-trans-retinoic acid [PMID 33167477]; benzo[a]pyrene [PMID 27901495]; cadmium atom [PMID 35301059]; calcitriol [PMID 21592394]; rotenone [PMID 29955902]; sodium arsenite [PMID 34032870]; testosterone [PMID 21592394].